# EMILIN1
Organism: Homo sapiens
Protein name: EMILIN-1

Receptors in cell-cell communication lists:
- TGFB1 (Transforming growth factor beta-1 proprotein): listed by OmniPath ligrecextra; inhibition; PMID 21900405, 20519943, 17934056, 2190045, 14557817, 16474430
- TGFB2 (Transforming growth factor beta-2 proprotein): listed by OmniPath ligrecextra; inhibition; PMID 21900405, 20519943, 17934056, 2190045, 14557817, 16474430
- TGFB3 (Transforming growth factor beta-3 proprotein): listed by OmniPath ligrecextra; inhibition; PMID 21900405, 20519943, 17934056, 2190045, 14557817, 16474430